Pathway: 1-deoxy-D-xylulose 5-phosphate biosynthesis
Organism: Shewanella oneidensis (strain ATCC 700550 / JCM 31522 / CIP 106686 / LMG 19005 / NCIMB 14063 / MR-1)

Class: Metabolic intermediate biosynthesis

Sub-pathway: 1-deoxy-D-xylulose 5-phosphate from D-glyceraldehyde 3-phosphate and pyruvate
Step 1 of 1: 1-deoxy-D-xylulose-5-phosphate synthase, gene dxs (SO_1525), UniProt Q8EGR9, EC 2.2.1.7
  D-glyceraldehyde 3-phosphate + pyruvate + H(+) = 1-deoxy-D-xylulose 5-phosphate + CO2 [RHEA:12605]
  Cofactors: Mg(2+), thiamine diphosphate
  Evidence for the pathway: by sequence model
